SynGO synapse annotation of Lrfn2
Organism: Mus musculus
Type: Gene Ontology causal activity model
Rationale: Fig 2A-B: Immunocytochemical study demonstrates colocalisation (~90%) of endogenous SALM1 (green) with presynaptic excitatory synapse marker VGluT1 (red). FigC: Higher magnification indicates SALM1 puncta fully overlapping with presynaptic VGluT1 puncta. Fig D-E: Electron micrographs showing subsynaptic localization of endogenous SALM1 in mouse hippocampal brain slices. SALM1 immunogold particles are detected in presynapses (indicated by orange and magenta arrows) and were mostly detected in presynaptic terminals (~60%). Figure S1B-D : Western blot showing lysates of HEK cells transfected with empty vector (control), SALM1-mCherry or SALM2, 3, 4 or 5-FLAG were stained for anti-SALM1. The SALM1 antibodies specifically recognize SALM1-mCherry.. Experimental description: Wild-type E18 mouse embryos were obtained by cesarean section of pregnant female C57/Bl6 mice.

Annotated activities:
1. activity of Lrfn2 [PMID 31368584]
   occurs in: presynapse (part of hippocampal formation) [PMID 31368584]

Gene products: Lrfn2